Reaction catalysed:
- (6R)-L-erythro-5,6,7,8-tetrahydrobiopterin + L-phenylalanine + O2 = (4aS,6R)-4a-hydroxy-L-erythro-5,6,7,8-tetrahydrobiopterin + L-tyrosine
Rhea reactions: (6R)-L-erythro-5,6,7,8-tetrahydrobiopterin + L-phenylalanine + O2 = (4aS,6R)-4a-hydroxy-L-erythro-5,6,7,8-tetrahydrobiopterin + L-tyrosine (RHEA:20273)
Cofactors recorded on its proteins: Fe(2+) (16)
Pathways recorded on its proteins:
- Amino-acid degradation; L-phenylalanine degradation; acetoacetate and fumarate from L-phenylalanine (13)

Swiss-Prot proteins (16 in 16 organisms):
- Bos taurus (Bovine): PAH (Q2KIH7)
- Caenorhabditis elegans: pah-1 (P90925)
- Caulobacter vibrioides (strain ATCC 19089 / CIP 103742 / CB 15) (Caulobacter crescentus): phhA (Q9A7V7)
- Chlamydomonas reinhardtii (Chlamydomonas smithii): CHLRE_01g029250v5 (A8HQD7)
- Chromobacterium violaceum (strain ATCC 12472 / DSM 30191 / JCM 1249 / CCUG 213 / NBRC 12614 / NCIMB 9131 / NCTC 9757 / MK): phhA (P30967)
- Dictyostelium discoideum (Social amoeba): pah (Q54XS1)
- Drosophila melanogaster (Fruit fly): Hn (P17276)
- Homo sapiens (Human): PAH (P00439)
- Mesorhizobium japonicum (strain LMG 29417 / CECT 9101 / MAFF 303099) (Mesorhizobium loti (strain MAFF 303099)): phhA (Q98D72)
- Mus musculus (Mouse): Pah (P16331)
- Physcomitrium patens (Spreading-leaved earth moss) (Physcomitrella patens): PHYPA_011502 (E5KBU4)
- Pinus taeda (Loblolly pine): E5KBU3
- Pseudomonas aeruginosa (strain ATCC 15692 / DSM 22644 / CIP 104116 / JCM 14847 / LMG 12228 / 1C / PRS 101 / PAO1): phhA (P43334)
- Ralstonia nicotianae (strain ATCC BAA-1114 / GMI1000) (Ralstonia solanacearum): phhA (Q8XU39)
- Rattus norvegicus (Rat): Pah (P04176)
- Vibrio cholerae serotype O1 (strain ATCC 39315 / El Tor Inaba N16961): phhA (Q9KLB8)

This is EC 1.14.16.1, phenylalanine 4-monooxygenase.
Other names: PAH; phenylalaninase; phenylalanine 4-hydroxylase; phenylalanine hydroxylase
Class: Oxidoreductases (EC 1.-.-.-) > Acting on paired donors, with incorporation or reduction of molecular oxygen. The oxygen incorporated need not be derived from O2 (EC 1.14.-.-) > With reduced pteridine as one donor, and incorporation of one atom of oxygen (EC 1.14.16.-)
Comments:
- The reaction involves an arene oxide which rearranges to give the phenolic hydroxy group.
- This results in the hydrogen at C-4 migrating to C-3 and in part being retained, a process known as the NIH-shift.
- The 4a-hydroxytetrahydrobiopterin formed can dehydrate to 6,7-dihydrobiopterin, both spontaneously and by the action of EC 4.2.1.96.
- The 6,7-dihydrobiopterin can be enzymically reduced back to tetrahydrobiopterin, by EC 1.5.1.34, or slowly rearranges into the more stable compound 7,8-dihydrobiopterin.
- Formerly EC 1.14.3.1 and EC 1.99.1.2.
